compound 11 [PMID: 26431428]
Type: synthetic organic

Targets:
mitogen-activated protein kinase 10 [MAPK10] (inhibitor, inhibition; pIC50 5.7; human; PMID 26431428)
mitogen-activated protein kinase 8 [MAPK8] (inhibitor, inhibition; pIC50 6.0; human; PMID 26431428)
mitogen-activated protein kinase kinase 4 [MAP2K4] (inhibitor, inhibition; pIC50 5.3; human; PMID 9353380)
mitogen-activated protein kinase kinase 7 [MAP2K7] (inhibitor, inhibition; pIC50 5.3; human; PMID 26431428)
mitogen-activated protein kinase kinase kinase 12 [MAP3K12] (inhibitor, inhibition, selective; pKi 7.4; human; PMID 26431428)